MNXR131274: S-(hydroxymethyl)glutathione dehydrogenase

Reaction: NADH (MNXM10) + S-Pyruvylglutathione (MNXM81332) = methylglyoxal (MNXM310) + glutathione (MNXM490899) + NAD(+) (MNXM8)
Mass and charge balanced.
EC numbers: 1.1.1.284 (S-(hydroxymethyl)glutathione dehydrogenase)

The same reaction in each source database:
- SABIO-RK 12381: NAD+ + Reduced glutathione + Methylglyoxal = NADH + H+ + S-Pyruvylglutathione
